ELL: pathway-derived functional interactions
Reactome functional interaction network. Organism: Homo sapiens.

ELL acts on [activation, same complex, shared input] CCNH, ERCC2, ERCC3, GTF2H1, GTF2H2, GTF2H3, GTF2H4, GTF2H5, MNAT1, TCEA1.
ELL acts on [activation] AQR, CUL4A, CUL4B, DDB1, ERCC6, ERCC8, ISY1, PPIE, PRPF19, RBX1, RPS27A, UBA52, UBB, UBC, USP7, UVSSA, XAB2, ZNF830.
ELL acts on and is acted on by [activation, catalysis, same complex, shared input] CDK7, POLR2A, POLR2B, POLR2C, POLR2D, POLR2E, POLR2F, POLR2G, POLR2H, POLR2I, POLR2J, POLR2K, POLR2L.
ELL is acted on by [activation, same complex, shared input] SUPT4H1, SUPT5H.
ELL is acted on by [activation] PCF11, SSU72.
ELL is acted on by [catalysis, same complex, shared input] CCNK, CCNT1, CCNT2, CDK9, GTF2A1, GTF2A2, GTF2B, GTF2E1, GTF2E2, GTF2F1, GTF2F2, POU2F1, POU2F2, RPAP2, RPRD1A, RPRD1B, RPRD2, SNAPC1, SNAPC2, SNAPC3, SNAPC4, SNAPC5, SP1, TAF11, TAF13, TAF5, TAF6, TAF8, TAF9, TBP, ZNF143.
ELL is functionally linked, without direction, to [same complex, shared input] AFF4, CDC73, CDK12, CTDP1, CTR9, EAF1, EAF2, ELOA, ELOA2, ELOB, ELOC, INTS1, INTS10, INTS11, INTS12, INTS13, INTS14, INTS2, INTS3, INTS4, INTS5, INTS6, INTS7, INTS8, INTS9, IWS1, LEO1, MLLT1, MLLT3, NABP1, NABP2, NCBP1, NCBP2, NELFA, NELFB, NELFCD, NELFE, PAF1, PHAX, RTF1, SKIC8, SRRT, SSRP1, SUPT16H, SUPT6H.
ELL is functionally linked, without direction, to [same complex] ICE1, ICE2, ZC3H8.